Peptidoglycan biosynthesis in Campylobacter jejuni subsp. doylei (strain ATCC BAA-1458 / RM4099 / 269.97)

Class: Cell wall biogenesis

Member: D-alanine--D-alanine ligase, gene ddl (JJD26997_1212), UniProt A7H451, EC 6.3.2.4
  2 D-alanine + ATP = D-alanyl-D-alanine + ADP + phosphate + H(+) [RHEA:11224]
  Cofactors: Mg(2+), Mn(2+)
  Location: Cytoplasm
  Evidence for the pathway: by sequence model
Member: UDP-N-acetylglucosamine 1-carboxyvinyltransferase, gene murA (JJD26997_1007), UniProt A7H3N6, EC 2.5.1.7
  phosphoenolpyruvate + UDP-N-acetyl-alpha-D-glucosamine = UDP-N-acetyl-3-O-(1-carboxyvinyl)-alpha-D-glucosamine + phosphate [RHEA:18681]
  Location: Cytoplasm
  Evidence for the pathway: by sequence model
Member: UDP-N-acetylmuramate--L-alanine ligase, gene murC (JJD26997_0680), UniProt A7H2V3, EC 6.3.2.8
  UDP-N-acetyl-alpha-D-muramate + L-alanine + ATP = UDP-N-acetyl-alpha-D-muramoyl-L-alanine + ADP + phosphate + H(+) [RHEA:23372]
  Location: Cytoplasm
  Function: Cell wall formation.
  Evidence for the pathway: by sequence model
Member: UDP-N-acetylmuramoylalanine--D-glutamate ligase, gene murD (JJD26997_1512), UniProt A7H4U5, EC 6.3.2.9
  UDP-N-acetyl-alpha-D-muramoyl-L-alanine + D-glutamate + ATP = UDP-N-acetyl-alpha-D-muramoyl-L-alanyl-D-glutamate + ADP + phosphate + H(+) [RHEA:16429]
  Location: Cytoplasm
  Evidence for the pathway: by sequence model
Member: UDP-N-acetylglucosamine--N-acetylmuramyl-(pentapeptide) pyrophosphoryl-undecaprenol N-acetylglucosamine transferase, gene murG (JJD26997_0743), UniProt A7H2Z9, EC 2.4.1.227
  di-trans,octa-cis-undecaprenyl diphospho-N-acetyl-alpha-D-muramoyl-L-alanyl-D-glutamyl-meso-2,6-diaminopimeloyl-D-alanyl-D-alanine + UDP-N-acetyl-alpha-D-glucosamine = di-trans,octa-cis-undecaprenyl diphospho-[N-acetyl-alpha-D-glucosaminyl-(1->4)]-N-acetyl-alpha-D-muramoyl-L-alanyl-D-glutamyl-meso-2,6-diaminopimeloyl-D-alanyl-D-alanine + UDP + H(+) [RHEA:31227]
  Location: Cell inner membrane; Peripheral membrane protein; Cytoplasmic side
  Function: Cell wall formation. Catalyzes the transfer of a GlcNAc subunit on undecaprenyl-pyrophosphoryl-MurNAc-pentapeptide (lipid intermediate I) to form undecaprenyl-pyrophosphoryl-MurNAc-(pentapeptide)GlcNAc (lipid intermediate II).
  Evidence for the pathway: by sequence model
